Organism: Homo sapiens

Regulation collected from pathway and interaction resources:
1. Binding partners, no direction known: INTS5 [HINT, IntAct; PMID 33243860, 33548203, 33961781, 34762484, 36869814, 38570683]

Intercellular roles and location: intracellular

Target: INTS8
Identifier: Q75QN2
Protein name: Integrator complex subunit 8